MNXR108785: carbamoyl-phosphate:3-hydroxymethylceph-3-em-4-carboxylate carbamoyltransferase

Reaction: 3-Hydroxymethyl ceph-3-em-4-carboxylate + carbamoyl phosphate = 3-Carbamoyloxymethylcephem + phosphate
Mass and charge balanced.
Compounds:
- 3-Hydroxymethyl ceph-3-em-4-carboxylate (MNXM10032; keggC:C04448), C9H8N2O5S*2, charge 0, SMILES [*]C(=O)N[C@]1([*])C(=O)N2C(C(=O)O)=C(CO)CSC21
- carbamoyl phosphate (MNXM138; chebi:58228), CH2NO5P, charge -2, SMILES [H]N([H])C(=O)OP(=O)([O-])[O-]
- 3-Carbamoyloxymethylcephem (MNXM36226; keggC:C03674), C10H9N3O6S*2, charge 0, SMILES [*]C(=O)N[C@]1([*])C(=O)N2C(C(=O)O)=C(COC(N)=O)CSC21
- phosphate (MNXM9; chebi:43474), HO4P, charge -2, SMILES [H]OP(=O)([O-])[O-]
EC numbers: 2.1.3.7 (3-hydroxymethylcephem carbamoyltransferase)

The same reaction in each source database:
- KEGG R04281 (carbamoyl-phosphate:3-hydroxymethylceph-3-em-4-carboxylate carbamoyltransferase): Carbamoyl phosphate + 3-Hydroxymethyl ceph-3-em-4-carboxylate <=> Orthophosphate + 3-Carbamoyloxymethylcephem
- MetaCyc 2.1.3.7-RXN: a 3-hydroxymethyl ceph-3-em-4-carboxylate + carbamoyl phosphate => a 3-carbamoyloxymethylcephem + phosphate
- ModelSEED rxn06636 (Carbamoyl-phosphate:3-hydroxymethylceph-3-em-4-carboxylate carbamoyltransferase; Carbamoyl-phosphate:3-hydroxymethylceph-3-em-4-carboxylate; R04281; carbamoyltransferase): Carbamoylphosphate + 3-Hydroxymethyl ceph-3-em-4-carboxylate = Phosphate + 3-Carbamoyloxymethylcephem
- ModelSEED rxn17442 (carbamoyl-phosphate:3-hydroxymethylceph-3-em-4-carboxylate carbamoyltransferase; 2.1.3.7-RXN.c; 3-hydroxymethylcephem carbamoyltransferase): Carbamoylphosphate + HYDROXYMETHYLCEPH-3-EM-4-CARBOXYLATE = Phosphate + 3-CARBAMOYLOXYMETHYLCEPHEM
